Type: protein
Organism: Homo sapiens

Targets:
- [this protein] up-regulates the activity of CRX by binding. PMID 15781457
- [this protein] increases the expression of MAOB by transcriptional regulation (indirect). PMID 11259630
- [this protein] increases the expression of RHO by transcriptional regulation (indirect). PMID 15781457

Regulator: SP4
Identifier: Q02446
Protein name: Transcription factor Sp4